trans-3,4-Dihydro-3,4-dihydroxy-7,12-dimethylbenz[a]anthracene (cpd20746) in ModelSEED biochemistry

formula C20H18O2, charge 0, mass 290.0; SMILES Cc1c2ccccc2c(C)c2c3c(ccc12)[C@H](O)[C@@H](O)C=C3; InChIKey YZIIKMBFHLJAFT-ICSRJNTNSA-N

Synonyms: trans-DMBA-3,4-dihydrodiol

KEGG C19490

Formed in:
- H2O + 1a,11b-Dihydro-4,9-dimethylbenz[a]anthra[3,4-b]oxirene <=> trans-3,4-Dihydro-3,4-dihydroxy-7,12-dimethylbenz[a]anthracene (rxn16254, EC 3.3.2.9)
Consumed in:
- NADPH + O2 + H+ + trans-3,4-Dihydro-3,4-dihydroxy-7,12-dimethylbenz[a]anthracene => H2O + NADP + (1aalpha,2beta,3alpha,11calpha)-1a,2,3,11c-Tetrahydro-6,11-dimethylbenzo[6,7]phenanthro[3,4-b]oxirene-2,3-diol (rxn16255, EC 1.14.14.1)